Protein: Sirt2 (sirtuin 2)
Species: Mus musculus
Database: PhosphoSitePlus regulatory sites
Protein type: DEACETYLASE; Deacetylase; EC 3.5.1.-
UniProt: Q8VDQ8

Modified sites with a known effect (3):
- S332 phosphorylation: PNPSTTIsPGKSPPP | process: signaling pathway regulation | note: suppresses cell death and in?ammation and neurotoxicity in microglia | PMID 24013120
- S368 phosphorylation: PNPSTTIsPGKSPPP | function: intracellular localization | process: transcription, altered | PMID 35443760
- S372 phosphorylation: TTISPGKsPPPAKEA | function: intracellular localization | process: transcription, altered | PMID 35443760
